IMP-specific 5'-nucleotidase
Rhea reaction RHEA:27718

Enzyme classification: EC 3.1.3.99, IMP-specific 5'-nucleotidase
Equation: IMP + H2O = inosine + phosphate
Left side:
- IMP [IMP(2−)]: CHEBI:58053; formula C10H11N4O8P, charge -2; SMILES O=c1[nH]cnc2c1ncn2[C@@H]1O[C@H](COP(=O)([O-])[O-])[C@@H](O)[C@H]1O
- H2O [water]: CHEBI:15377; formula H2O, charge 0; SMILES O
Right side:
- inosine: CHEBI:17596; formula C10H12N4O5, charge 0; SMILES OC[C@H]1O[C@@H](n2cnc3c(O)ncnc32)[C@H](O)[C@@H]1O
- phosphate [hydrogenphosphate]: CHEBI:43474; formula HO4P, charge -2; SMILES O=P([O-])([O-])O
Reaction SMILES (left to right): O=C1NC=NC2=C1N=CN2[C@@H]1O[C@H](COP(=O)([O-])[O-])[C@@H](O)[C@H]1O.[H]O[H]>>OC[C@H]1O[C@@H](N2C=NC3=C(O)N=CN=C32)[C@H](O)[C@@H]1O.O=P([O-])([O-])O
Status: approved, chemically balanced.
Gene Ontology function: GO:0008253 5'-nucleotidase activity
Cross-references: EcoCyc RXN-7607; MetaCyc RXN-7607; KEGG R01126
Specific form of: a ribonucleoside 5'-phosphate + H2O = a ribonucleoside + phosphate (RHEA:12484)

Enzymes curated in Swiss-Prot (29 proteins, 21 organisms):
- Bos taurus (Bovine): NT5C2, Cytosolic purine 5'-nucleotidase (O46411; physiological direction left-to-right; experimental; PMID:8031149, PMID:9371705); NT5E, 5'-nucleotidase (Q05927; by similarity)
- Gallus gallus (Chicken): NT5C2, Cytosolic purine 5'-nucleotidase (Q5ZIZ4; physiological direction left-to-right; experimental; PMID:6060459)
- Homo sapiens (Human): NT5E, 5'-nucleotidase (P21589; experimental; PMID:22997138, PMID:34403084); NT5C2, Cytosolic purine 5'-nucleotidase (P49902; physiological direction left-to-right; experimental; PMID:10092873, PMID:12907246, PMID:1659319, PMID:9371705); NT5C, 5'(3')-deoxyribonucleotidase, cytosolic type (Q8TCD5; by similarity); NT5C1A, Cytosolic 5'-nucleotidase 1A (Q9BXI3; experimental; PMID:11133996)
- Mus musculus (Mouse): Nt5c1a, Cytosolic 5'-nucleotidase 1A (A3KFX0; by similarity); Nt5c2, Cytosolic purine 5'-nucleotidase (Q3V1L4; physiological direction left-to-right; by similarity); Nt5e, 5'-nucleotidase (Q61503; experimental; PMID:8224905); Nt5c, 5'(3')-deoxyribonucleotidase, cytosolic type (Q9JM14; experimental; PMID:10681516)
- Plasmodium falciparum (isolate 3D7): ISN1, IMP-specific 5'-nucleotidase 1 (A0A144A134; experimental; PMID:32591529)
- Rattus norvegicus (Rat): Nt5c2, Cytosolic purine 5'-nucleotidase (D3ZMY7; physiological direction left-to-right; experimental; PMID:6260203); Nt5e, 5'-nucleotidase (P21588; by similarity)
- Saccharomyces cerevisiae (strain ATCC 204508 / S288c) (Baker's yeast): ISN1, IMP-specific 5'-nucleotidase 1 (Q99312; experimental; PMID:12735798, PMID:8141771)
- Aspergillus fumigatus (strain ATCC MYA-4609 / CBS 101355 / FGSC A1100 / Af293) (Neosartorya fumigata): isn1, IMP-specific 5'-nucleotidase 1 (Q4W9B9; by similarity)
- Aspergillus nidulans (strain FGSC A4 / ATCC 38163 / CBS 112.46 / NRRL 194 / M139) (Emericella nidulans): isn1, IMP-specific 5'-nucleotidase 1 (Q5B8A8; by similarity)
- Candida albicans (strain SC5314 / ATCC MYA-2876) (Yeast): ISN1, IMP-specific 5'-nucleotidase 1 (Q5A8X9; by similarity)
- Candida glabrata (strain ATCC 2001 / BCRC 20586 / JCM 3761 / NBRC 0622 / NRRL Y-65 / CBS 138) (Yeast) (Nakaseomyces glabratus): ISN1, IMP-specific 5'-nucleotidase 1 (Q6FLD4; by similarity)
- Debaryomyces hansenii (strain ATCC 36239 / CBS 767 / BCRC 21394 / JCM 1990 / NBRC 0083 / IGC 2968) (Yeast) (Torulaspora hansenii): ISN1, IMP-specific 5'-nucleotidase 1 (Q6BIV1; by similarity)
- Eremothecium gossypii (strain ATCC 10895 / CBS 109.51 / FGSC 9923 / NRRL Y-1056) (Yeast) (Ashbya gossypii): ISN1, IMP-specific 5'-nucleotidase 1 (Q75EG6; by similarity)
- Gibberella zeae (strain ATCC MYA-4620 / CBS 123657 / FGSC 9075 / NRRL 31084 / PH-1) (Wheat head blight fungus) (Fusarium graminearum): ISN1, IMP-specific 5'-nucleotidase 1 (Q4HTS9; by similarity)
- Kluyveromyces lactis (strain ATCC 8585 / CBS 2359 / DSM 70799 / NBRC 1267 / NRRL Y-1140 / WM37) (Yeast) (Candida sphaerica): ISN1, IMP-specific 5'-nucleotidase 1 (Q6CY84; by similarity)
- Neurospora crassa (strain ATCC 24698 / 74-OR23-1A / CBS 708.71 / DSM 1257 / FGSC 987): isn-1, IMP-specific 5'-nucleotidase 1 (Q7SDZ1; by similarity)
- Pongo abelii (Sumatran orangutan) (Pongo pygmaeus abelii): NT5C2, Cytosolic purine 5'-nucleotidase (Q5RA22; physiological direction left-to-right; by similarity)
- Schizosaccharomyces pombe (strain 972 / ATCC 24843) (Fission yeast): isn1, IMP-specific 5'-nucleotidase 1 (O14349; by similarity)
- Xenopus laevis (African clawed frog): nt5c2, Cytosolic purine 5'-nucleotidase (Q6DKB0; physiological direction left-to-right; by similarity)
- Xenopus tropicalis (Western clawed frog) (Silurana tropicalis): nt5c2, Cytosolic purine 5'-nucleotidase (Q5EBF1; physiological direction left-to-right; by similarity)
- Yarrowia lipolytica (strain CLIB 122 / E 150) (Yeast) (Candida lipolytica): ISN1, IMP-specific 5'-nucleotidase 1 (Q6C673; by similarity)

Literature: PMID:8141771, PMID:12735798
